A drug

Properties
  Formula: C25H32O2
  Exact mass: 364.2402
  Mol weight: 364.52

Efficacy
  Replenisher (estrogen)

Targets
  NR3A1 (ESR1)

Pathways of the targets
  Estrogen signaling pathway (hsa04915)

Class
  Hormonal agent
  DG01986  Estrogen
  DG01584  Estrogen receptor agonist

The drug described above: Quinestrol (USAN/INN)
KEGG drug D00576
Also called: Estrovis (TN)

Classification
  Drug groups > Hormonal agent > DG01986  Estrogen
  Drug groups > Hormonal agent > DG01584  Estrogen receptor agonist
  Target-based classification of drugs > Nuclear receptors > Estrogen like receptors > Estrogen receptor > NR3A1 (ESR1)

Comment
  Same as: C07619

Cross-references
  CAS: 152-43-2
  PubChem: 7847642
  LigandBox: D00576
  NIKKAJI: J5.865C
